# (+)-(3S,4R)-cis-3,4-Dihydroxy-3,4-dihydrofluorene <=> 3,4-Dihydroxyfluorene + 2 H+
KEGG reaction R07804

## Equation
(+)-(3S,4R)-cis-3,4-Dihydroxy-3,4-dihydrofluorene <=> 3,4-Dihydroxyfluorene + 2 H+

## Compounds
- H+ (C00080, H)
- 3,4-Dihydroxyfluorene (C07717, C13H10O2)
- (+)-(3S,4R)-cis-3,4-Dihydroxy-3,4-dihydrofluorene (C07721, C13H12O2)

## Substrate-product pairs
- 3,4-Dihydroxyfluorene / (+)-(3S,4R)-cis-3,4-Dihydroxy-3,4-dihydrofluorene (RC00534)

## Pathways
- Polycyclic aromatic hydrocarbon degradation (map00624)
- Microbial metabolism in diverse environments (map01120)

## Enzymes
- (EC 1.3.1.-)

## Comment
- 3,4-dihydroxy-3,4-dihydrofluorene dehydrogenase
